Pathway figure: Microglia-neuronal signalling in neuropathic pain hypersensitivity 2.0
Paper: Microglia-neuronal signalling in neuropathic pain hypersensitivity 2.0. Simon Beggs, et al. Curr Opin Neurobiol. ;20(4):474-480. PMC3589562, Figure 1
Text mining of the figure suggests these Homo sapiens genes: BDNF, NTRK2, SLC12A5, SERPINE2

Caption: Conceptual model developed in 2005 illustrating the changes seen in the P2X4R – BDNF-KCC2–Cl− pathway. The normal situation is shown in the top panel. Microglia maintain a surveillance mode and do not express P2X4 receptors. Dorsal horn neurons, shown enlarged on the right, express KCC2 and have normal chloride extrusion capacity, thus maintaining low intracellular chloride concentration. Consequently, GABA activation produces a net inward flux of chloride and therefore inhibition.Following peripheral nerve injury, microglia in the spinal dorsal horn adopt a P2X4R+ phenotype. Activation of these receptors causes release of BDNF which subsequently downregulates neuronal KCC2. Unable to extrude chloride, intracellular concentrations rise, impairing the inhibitory ability of the neuron.
